Ortholog: nicotine oxidoreductase
KEGG ortholog K20170
Symbol: nicA1

Reactions catalysed
Nicotine + 2 Ferricytochrome c + H2O <=> Pseudooxynicotine + 2 Ferrocytochrome c + 2 H+ (R11177)
Pseudooxynicotine + H2O <=> 3-Succinoylpyridine + Methylamine (R11178)

Pathways
Nicotinate and nicotinamide metabolism (map00760)
Metabolic pathways (map01100)
Microbial metabolism in diverse environments (map01120)

Modules
Nicotine degradation, pyrrolidine pathway, nicotine => succinate semialdehyde (M00811)

Cross-references
COG: COG3344

References
Tang H et al. Systematic unraveling of the unsolved pathway of nicotine degradation in Pseudomonas. PLoS Genet 9:e1003923 (2013) doi:10.1371/journal.pgen.1003923
